A human gene variant entry

Variations:
  mutations; OmimVar: 611499

Networks:
  Glycosaminoglycan degradation (nt06012)

Diseases:
  Mucopolysaccharidosis type VII (H00132)

Drugs that target it:
  Vestronidase alfa: D11004<JP/US>

The variant described above: GUSB deficiency
KEGG variant 2990v1, Homo sapiens
Type: Loss of function
Gene: GUSB  glucuronidase beta

References:
  Yamada S et al. Four novel mutations in mucopolysaccharidosis type VII including a unique base substitution in exon 10 of the beta-glucuronidase gene that creates a novel 5'-splice site. Hum Mol Genet 4:651-5 (1995) PMID:7633414
